Data on one enzyme class from the literature (BRENDA)
Reaction: ATP + 2-(imidazol-4-yl)acetate + CoA = ADP + phosphate + 2-(imidazol-4-yl)acetyl-CoA
Natural substrates and products in Thermococcus kodakarensis: ATP + 2-(imidazol-4-yl)acetate + CoA -> ADP + phosphate + 2-(imidazol-4-yl)acetyl-CoA (the enzyme is involved in catabolism of histidine) [Awano 2014]
Substrates and products in Thermococcus kodakarensis: ATP + 2-(imidazol-4-yl)acetate + CoA -> ADP + phosphate + 2-(imidazol-4-yl)acetyl-CoA (the TK2127/TK0943 protein exhibits a strict preference for 2-(imidazol-4-yl)acetate, the metabolite expected in the degradation of histidine) [Awano 2014]
KM in Thermococcus kodakarensis: for 2-(imidazol-4-yl)acetate (pH 6.5, 55°C, kinetic constant according to Adair-Pauling kinetic model: 0.543 mM) [Awano 2014]; 0.03 mM for ATP (pH 6.5, 55°C) [Awano 2014]; 0.0625 mM for CoA (pH 6.5, 55°C) [Awano 2014]
kcat in Thermococcus kodakarensis: for 2-(imidazol-4-yl)acetate (pH 6.5, 55°C, kinetic constant according to Adair-Pauling kinetic model: 37.8/s) [Awano 2014]; 37.9 s-1 for ATP (pH 6.5, 55°C) [Awano 2014]; 39.6 s-1 for CoA (pH 6.5, 55°C) [Awano 2014]
kcat/KM in Thermococcus kodakarensis: for 2-(imidazol-4-yl)acetate (pH 6.5, 55°C, kinetic constant according to Adair-Pauling kinetic model: 69.7/s* mM) [Awano 2014]; 633 mM-1 s-1 for CoA (pH 6.5, 55°C) [Awano 2014]; 1260 mM-1 s-1 for ATP (pH 6.5, 55°C) [Awano 2014]
Subunits in Thermococcus kodakarensis: tetramer (2 * 47645 + 2 * 27148, calculated from sequence) [Awano 2014]
Molecular weight in Thermococcus kodakarensis: 27148 Da (2 * 47645 + 2 * 27148, calculated from sequence) [Awano 2014]; 47645 Da (2 * 47645 + 2 * 27148, calculated from sequence) [Awano 2014]
pH optimum in Thermococcus kodakarensis: 6.5 (assay at) [Awano 2014]
Temperature optimum in Thermococcus kodakarensis: 55 °C (assay at) [Awano 2014]
Thermal stability in Thermococcus kodakarensis: 80 °C (half-life of the TK2127/TK0943 protein: 140 min) [Awano 2014]; 90 °C (half-life of the TK2127/TK0943 protein: 120 min) [Awano 2014]
Cloning in Thermococcus kodakarensis: coexpression with gene TK0943 in Escherichia coli [Awano 2014]
Purification in Thermococcus kodakarensis: recombinant TK2127/TK0943 protein [Awano 2014]

Enzyme: EC 6.2.1.B10: 2-(imidazol-4-yl)acetate-CoA ligase.
Class: Ligases > Forming carbon-sulfur bonds > Acid-thiol ligases
Synonyms: 2-(imidazol-4-yl)acetyl-CoA synthetase, ADP-forming 2-(imidazol-4-yl)acetyl-CoA synthetase, ICSTk, TK2127/TK0943 protein
Protein in Thermococcus kodakarensis: TK2127 (Q5JEW2), TK0943 (Q5JIA9) (Q5JEW2: alpha-subunit, Q5JIA9: beta-subunit) [Awano 2014]
Names used in Thermococcus kodakarensis: 2-(imidazol-4-yl)acetyl-CoA synthetase [Awano 2014]; ADP-forming 2-(imidazol-4-yl)acetyl-CoA synthetase [Awano 2014]; ICSTk [Awano 2014]; TK2127/TK0943 protein [Awano 2014]

References:
[Awano 2014] Awano, T.; Wilming, A.; Tomita, H.; Yokooji, Y.; Fukui, T.; Imanaka, T.; Atomi, H. Characterization of two members among the five ADP-forming acyl coenzyme A (acyl-CoA) synthetases reveals the presence of a 2-(imidazol-4-yl)acetyl-CoA synthetase in Thermococcus kodakarensis (2014), J. Bacteriol., 196, 140-147.